mycothiol oxidation

Organisms with evidence: Mycobacterium tuberculosis H37Rv, Corynebacterium glutamicum ATCC 13032
Source: MetaCyc
The source copy stores no step order; order and directions below are inferred from shared metabolites.

Identifier: PWY1G-126
Synonyms: MSH metabolism
Pathway class: Reductant Biosynthesis
Expected taxonomic range: Actinobacteria

Steps:
1. mycothione + NAD(P)H + H+ => 2 mycothiol + NAD(P)+ (EC 1.8.1.15; 1.8.1.15-RXN)
   enzyme: mycothione reductase [Mycobacterium tuberculosis], encoded by gorA (Rv2855); cofactors: NADPH, FAD
   enzyme: mycothione reductase [Corynebacterium glutamicum], encoded by mtr (Q8NP23)
   follows step 2
2. 2 mycothiol + hydrogen peroxide => mycothione + 2 H2O (RXN1G-6)
   no enzyme is linked to this step in the database

Genes (2): gorA, mtr
